ModelSEED model template for fungi. Each reaction is followed by the functional roles that bring it into a model.

UDP-glucose + Indoleacetate <=> UDP + Indole-3-acetyl-beta-1-D-glucoside (rxn11976; gapfilling)
Acetyl-CoA + Histone-L-lysine <=> CoA + H+ + Acetylhistone (rxn11984; conditional)
NADPH + O2 + H+ + p-Cresol <=> H2O + NADP + 4-Methylcatechol (rxn11985; conditional)
6-Hydroxyhexan-6-olide <=> H+ + 6-Oxohexanoate (rxn12004; gapfilling)
2 RSH + ROOH <=> H2O + Alcohol + R-S-S-R (rxn12013; conditional)
  requires: peroxiredoxin (EC 1.11.1.15)
NADPH + 3 H+ + H2 + 2 Cinchoninone <=> NADP + Cinchonine + Cinchonidine (rxn12136; gapfilling)
NADPH + 3 H+ + H2 + 2 Quinidinone <=> NADP + Quinine + Quinidine (rxn12137; gapfilling)
GSH + R-CN <=> HCN + R-S-Glutathione (rxn12154; conditional)
D-Glucose + Phosphoramidate <=> NH3 + Glucose-1-phosphate (rxn12157; conditional)
ADP + H+ + Glucose-1-phosphate <=> Phosphate + ADPglucose (rxn12158; conditional)
Acetyl-CoA + L-Menthol <=> CoA + Menthyl acetate (rxn12171; conditional)
Acetyl-CoA + (+)-Neomenthol <=> CoA + Neomenthyl acetate (rxn12172; conditional)
Acetyl-CoA + d-Borneol <=> CoA + Bornyl acetate (rxn12173; conditional)
H2O + D-fructose-1-phosphate <=> Phosphate + D-Fructose (rxn12188; conditional)
L-Malate + Q <=> Oxaloacetate + QH2 (rxn12196; gapfilling)
D-Glucose + Pyrroloquinoline-quinone <=> Gluconolactone + PQQH2 (rxn12200; gapfilling)
FADH2 + Q <=> FAD + QH2 (rxn12212; gapfilling)
NADH + L-Serine + H+ + Tetrahydropteroyltri-L-glutamate <=> H2O + NAD + Glycine + 5-Methyltetrahydropteroyltri-L-glutamate (rxn12215; gapfilling)
2 ATP + 2 L-Glutamate + Tetrahydrofolate <=> 2 ADP + 2 Phosphate + 2 H+ + Tetrahydropteroyltri-L-glutamate (rxn12216; gapfilling)
Formaldehyde + Tetrahydrofolate <=> H2O + 5-10-Methylenetetrahydrofolate (rxn12217; gapfilling)
FAD + 3,4-dihydroxyphenylpropionyl-coa <=> H+ + Caffeoyl-CoA + FADH2 (rxn12228; gapfilling)
H2O + propane amide <=> NH3 + Propionate (rxn12230; gapfilling)
O2 + 1-Octanal + FMNH2 <=> H2O + FMN + H+ + octanoate (rxn12232; gapfilling)
H2O + NAD + 1-Octanal <=> NADH + 2 H+ + octanoate (rxn12234; gapfilling)
H2O + benzylacetate <=> Acetate + H+ + Phenylcarbinol (rxn12237; gapfilling)
NAD + 4-Hydroxy-benzylalcohol <=> NADH + H+ + p-Hydroxybenzaldehyde (rxn12239; gapfilling)
H2O + H+ + Caffeoyl-CoA <=> 3,4-dihydroxyphenyl-beta-hydroxypropionyl-coa (rxn12241; gapfilling)
4-hydroxyphenyl-beta-hydroxypropionyl-coa <=> Acetyl-CoA + H+ + p-Hydroxybenzaldehyde (rxn12248; gapfilling)
FAD + Pimeloyl-CoA <=> FADH2 + 6-Carboxyhex-2-enoyl-CoA (rxn12249; gapfilling)
FAD + Glutaryl-CoA <=> FADH2 + Glutaconyl-1-CoA (rxn12264; gapfilling)
ATP + CoA + Valerate <=> PPi + AMP + Pentanoyl-CoA (rxn12287; gapfilling)
ATP + CoA + Hexanoate <=> PPi + AMP + Hexanoyl-CoA (rxn12288; gapfilling)
FAD + D-Lactate <=> Pyruvate + FADH2 (rxn12293; gapfilling)
L-Lactate + Q <=> Pyruvate + QH2 (rxn12294; gapfilling)
H+ + Nitrate + QH2 <=> H2O + Nitrite + Q (rxn12296; conditional)
Q + tricarballylate <=> cis-Aconitate + QH2 (rxn12302; gapfilling)
UDP-glucose + beta-D-Glucose 6-phosphate <=> UDP + H+ + Trehalose 6-phosphate (rxn12303; gapfilling)
NADPH + H+ + Palmitoyl-CoA <=> NADP + CoA + Hexadecanal (rxn12352; gapfilling)
H+ + Nitrate + Ubiquinol-8 <=> H2O + Nitrite + Ubiquinone-8 (rxn12498; gapfilling)
S-Adenosyl-L-methionine + L-Glutamine <=> S-Adenosyl-homocysteine + H+ + N5-Methyl-L-glutamine (rxn12661; gapfilling)
H2O + ATP + L-Glutamine + L-Glutamyl-tRNA-Glu <=> ADP + Phosphate + L-Glutamate + H+ + Gln-tRNA(Gln) (rxn12662; gapfilling)
Pyruvate + L-Arginine <=> L-Alanine + 2-Oxoarginine (rxn12670; gapfilling)
H2O + Caffeoyl-CoA <=> Acetyl-CoA + Protocatechualdehyde (rxn12674; gapfilling)
H2O + Feruloyl-CoA <=> Acetyl-CoA + Vanillin (rxn12677; gapfilling)
mucolactone <=> H+ + 3-oxoadipate-enol-lactone (rxn12679; gapfilling)
H2O + NAD + Protocatechualdehyde <=> NADH + 2 H+ + Protocatechuate (rxn12681; gapfilling)
O2 + Gallate <=> 2 H+ + 4-oxalomesaconate (keto form) (rxn12706; gapfilling)
4-oxalcitromalate <=> Pyruvate + Oxaloacetate (rxn12707; gapfilling)
H2O + 4-Carboxy-2-hydroxyhexa-2,4-dienedioate <=> 4-oxalcitromalate (rxn12708; gapfilling)
4-oxalomesaconate (keto form) <=> 4-Carboxy-2-hydroxyhexa-2,4-dienedioate (rxn12709; gapfilling)
H2O + FAD + Dimethylglycine <=> Formaldehyde + Sarcosine + FADH2 (rxn12739; gapfilling)
2-Oxoglutarate + Cadaverine <=> H2O + L-Glutamate + Piperideine (rxn12741; gapfilling)
2-Oxoglutarate + D-Lysine <=> D-Glutamate + 2-Oxo-6-aminocaproate (rxn12743; gapfilling)
Pyruvate + D-Lysine <=> D-Alanine + 2-Oxo-6-aminocaproate (rxn12744; gapfilling)
(3S)-3-Hydroxyadipyl-CoA <=> 3-Oxoadipyl-CoA + H2 (rxn12773; gapfilling)
NAD + CoA + 2-Oxobutyrate <=> NADH + CO2 + Propionyl-CoA (rxn12777; gapfilling)
H2O + ATP + 2 NAD + H2S + Dethiobiotin <=> 2 NADH + PPi + AMP + 2 H+ + BIOT (rxn12868; gapfilling)
2 H2O + 2 ATP + CO2 + L-Glutamine <=> 2 ADP + Phosphate + L-Glutamate + 3 H+ + Carbamoylphosphate (rxn12881; gapfilling)
2 Cytochrome c3+ + Lactate <=> Pyruvate + 2 Cytochrome c2+ (rxn12893; gapfilling)
H2O + ATP + CO2 + Urea <=> ADP + Phosphate + 2 H+ + Allophanate (rxn12897; gapfilling)
NADPH + O2 + H+ + 5,7,24(28)-Ergostatrienol <=> 2 H2O + NADP + 5,7,22,24(28)-Ergostatetraenol (rxn12919; gapfilling)
CoA + Decanoyl-ACP <=> Decanoyl-CoA + ACP (rxn12931; gapfilling)
CoA + Dodecanoyl-ACP <=> Lauroyl-CoA + ACP (rxn12933; gapfilling)
H2O + (R)-S-Lactoylglutathione <=> GSH + H+ + Lactate (rxn12983; gapfilling)
H2O + ATP + CO2 + Acetyl-CoA <=> ADP + Phosphate + 2 H+ + Malonyl-CoA (rxn12991; gapfilling)
ATP + beta-D-Glucose <=> ADP + H+ + D-glucose-6-phosphate (rxn12995; gapfilling)
6 ATP + L-Inositol <=> 6 ADP + 6 H+ + Phytate (rxn13012; gapfilling)
NADH + H+ + alpha-D-Glutamyl phosphate <=> NAD + Phosphate + L-Glutamate5-semialdehyde (rxn13071; gapfilling)
NADPH + H+ + alpha-D-Glutamyl phosphate <=> NADP + Phosphate + L-Glutamate5-semialdehyde (rxn13072; gapfilling)
3 H2O + GTP <=> 3 Phosphate + 2 H+ + Guanosine (rxn13139; gapfilling)
3 H2O + dGTP <=> 3 Phosphate + 2 H+ + Deoxyguanosine (rxn13140; gapfilling)
H2O + NAD + L-Threonine <=> NADH + Acetate + Glycine + 2 H+ (rxn13143; gapfilling)
H2O + Pyruvate + H+ + Glyceraldehyde3-phosphate <=> Phosphate + CO2 + 1-Deoxy-D-xylulose (rxn13147; gapfilling)
2 H2O + 2 H+ + 3 Malonyl-CoA <=> 2 O2 + 2 CoA + 2 CO2 + Pimeloyl-CoA (rxn13149; gapfilling)
2 H2O + ATP + 10-Formyltetrahydrofolate <=> O2 + ADP + Phosphate + H+ + 5-Methyltetrahydrofolate (rxn13150; gapfilling)
H2O + 3-Hydroxykynurenine <=> L-Alanine + H+ + 3-Hydroxyanthranilate (rxn13182; gapfilling)
S-Adenosyl-L-methionine + 3-Isopropylmalate <=> S-Adenosyl-homocysteine + 3-isopropylmalate-methyl-ester (rxn13200; gapfilling)
H+ + 3-Methyl-2-oxobutanoate <=> CO2 + 2-methylpropanal (rxn13203; gapfilling)
H+ + 4MOP <=> CO2 + 3-Methylbutanal (rxn13209; gapfilling)
2 Acetaldehyde <=> ACTN (rxn13211; gapfilling)
H2O + Isoamyl acetate <=> Acetate + H+ + Isoamyl alcohol (rxn13215; gapfilling)
H2O + isobutyl acetate <=> Acetate + H+ + Isobutyl alcohol (rxn13216; gapfilling)
NADH + H+ + 2-Methylbutanal <=> NAD + 2-methyl-1-butanol (rxn13222; gapfilling)
NADPH + H+ + 2-Methylbutanal <=> NADP + 2-methyl-1-butanol (rxn13223; gapfilling)
NADH + H+ + 2-methylpropanal <=> NAD + Isobutyl alcohol (rxn13224; gapfilling)
NADPH + H+ + 2-methylpropanal <=> NADP + Isobutyl alcohol (rxn13225; gapfilling)
NADPH + H+ + alpha-Tolualdehyde <=> NADP + 2-phenylethanol (rxn13226; gapfilling)
NADH + O2 + H+ + 5,7,24(28)-Ergostatrienol <=> 2 H2O + NAD + 5,7,22,24(28)-Ergostatetraenol (rxn13234; gapfilling)
NADPH + H+ + 2 N-Formyl-L-tyrosine <=> NADP + N,N-bisformyl-dityrosine (rxn13363; gapfilling)
Acetyl-CoA + Isoamyl alcohol <=> CoA + Isoamyl acetate (rxn13368; gapfilling)
Acetyl-CoA + 2-methyl-1-butanol <=> CoA + 2-methylbutyl acetate (rxn13369; gapfilling)
Acetyl-CoA + Isobutyl alcohol <=> CoA + isobutyl acetate (rxn13370; gapfilling)
Acetyl-CoA + 2-phenylethanol <=> CoA + Phenethyl acetate (rxn13371; gapfilling)
ATP + Phytate <=> ADP + 5-PP-InsP5 (rxn13385; conditional)
Pyruvate + H+ + Acetaldehyde <=> CO2 + ACTN (rxn13394; gapfilling)
NADH + O2 + H+ + Supraene <=> H2O + NAD + Squalene 2,3-oxide (rxn13399; gapfilling)
L-Tyrosine + 10-Formyltetrahydrofolate <=> H+ + Tetrahydrofolate + N-Formyl-L-tyrosine (rxn13410; gapfilling)
NAD + 3-Hydroxy-2-methyl-butyryl-CoA <=> NADH + 2 H+ + 2-Methylacetoacetyl-CoA (rxn13419; gapfilling)
H2O + H+ + Crotonyl-CoA <=> 3-Hydroxybutyryl-CoA (rxn13420; gapfilling)
NAD + 3-Hydroxybutyryl-CoA <=> NADH + 2 H+ + Acetoacetyl-CoA (rxn13421; gapfilling)
NAD + 3-Hydroxyisobutyrate <=> NADH + H+ + R-Methylmalonate-semialdehyde (rxn13422; gapfilling)
CO2 + Hexacosanoyl-CoA <=> H+ + carboxy hexacosanoyl-CoA (rxn13423; gapfilling)
H2O + Methyl-isoaconitate <=> Methylisocitrate (rxn13424; gapfilling)
H+ + 1-hexadecanoyl-sn-glycerol 3-phosphate + 10methyl stearyoyl-ACP <=> ACP + 1-2-sn-glycerol-3-phosphate-C16-C19 (rxn13425; gapfilling)
H+ + 1-Acyl-sn-glycerol 3-phosphate (branched C19:0) + 10methyl stearyoyl-ACP <=> ACP + 1-2-sn-glycerol-3-phosphate-C19-C19 (rxn13426; gapfilling)
Acetyl-CoA + H+ + Butyrate <=> Acetate + Butyrate-Coa (rxn13427; gapfilling)
NAD + Butyrate-Coa <=> NADH + 2 H+ + Crotonyl-CoA (rxn13429; gapfilling)
H2O + cdp diacylglycerol (C16:0, C19:0) <=> CMP + H+ + 1-2-sn-glycerol-3-phosphate-C16-C19 (rxn13430; gapfilling)
H2O + cdp diacylglycerol (C19:0, C19:0) <=> CMP + H+ + 1-2-sn-glycerol-3-phosphate-C19-C19 (rxn13431; gapfilling)
NADPH + H+ + Malonyl-acyl-carrierprotein- + docosanoyl-ACP <=> H2O + NADP + CO2 + ACP + cis-21-tetracosanoyl-ACP (rxn13432; gapfilling)
NADPH + H+ + Malonyl-acyl-carrierprotein- + eicosanoyl-ACP <=> H2O + NADP + CO2 + ACP + cis-19-docosanoyl-ACP (rxn13433; gapfilling)
NADPH + H+ + Malonyl-acyl-carrierprotein- + cis-21-C38oyl-ACP <=> H2O + NADP + CO2 + ACP + cis-21-cis-37--C38oyl-ACP (rxn13434; gapfilling)
NADPH + H+ + Malonyl-acyl-carrierprotein- + cis-19-C40oyl-ACP <=> H2O + NADP + CO2 + ACP + cis-19-cis-39-C42oyl-ACP (rxn13435; gapfilling)
NADPH + H+ + Malonyl-acyl-carrierprotein- + cis-19-C42oyl-ACP <=> H2O + NADP + CO2 + ACP + cis-19-cis-41-C44oyl-ACP (rxn13436; gapfilling)
NADPH + H+ + Malonyl-acyl-carrierprotein- + cis-C38oyl-ACP <=> H2O + NADP + CO2 + ACP + cis-19-cis-37-C38oyl-ACP (rxn13437; gapfilling)
L-Inositol + CDP-1,2-dihexadecanoylglycerol <=> CMP + H+ + phosphatidyl-1D-myo-inositol-C160 (rxn13438; gapfilling)
2 S-Adenosyl-L-methionine + cis-21-cis-37--C52oyl-ACP <=> 2 S-Adenosyl-homocysteine + 2 H+ + alpha-meroacyl-1-ACP-2-cyclopropane-rings (rxn13441; gapfilling)
S-Adenosyl-L-methionine + cis-21-cis-37--C52oyl-ACP <=> S-Adenosyl-homocysteine + H+ + alpha-meroacyl-3-ACP-2-cyclopropane-rings (rxn13442; gapfilling)
S-Adenosyl-L-methionine + keto-meroacid-3-ACP <=> S-Adenosyl-homocysteine + H+ + cis-cyclopropane-keto-meroacid-1-ACP (rxn13443; gapfilling)
S-Adenosyl-L-methionine + cis-37-C58oyl-ACP <=> S-Adenosyl-homocysteine + H+ + cis-cyclopropane-methoxy-meroacid-1-ACP (rxn13444; gapfilling)
S-Adenosyl-L-methionine + 19-keto-cis-39-C59oyl-ACP <=> S-Adenosyl-homocysteine + H+ + trans-cyclopropane-keto-meroacid-1-ACP (rxn13445; gapfilling)
S-Adenosyl-L-methionine + cis-37-C60oyl-ACP <=> S-Adenosyl-homocysteine + H+ + trans-cyclopropane-methoxy-meroacid-1-ACP (rxn13446; gapfilling)
CTP + 1-2-sn-glycerol-3-phosphate-C16-C19 <=> PPi + cdp diacylglycerol (C16:0, C19:0) (rxn13447; gapfilling)
CTP + 1-2-sn-glycerol-3-phosphate-C19-C19 <=> PPi + cdp diacylglycerol (C19:0, C19:0) (rxn13448; gapfilling)
NADH + NADPH + 2 H+ + Malonyl-acyl-carrierprotein- + eicosanoyl-ACP <=> H2O + NAD + NADP + CO2 + ACP + docosanoyl-ACP (rxn13451; gapfilling)
9 NADH + 9 NADPH + 18 H+ + 9 Malonyl-acyl-carrierprotein- + cis-19-docosanoyl-ACP <=> 9 H2O + 9 NAD + 9 NADP + 9 CO2 + 9 ACP + cis-19-C40oyl-ACP (rxn13452; gapfilling)
10 NADH + 10 NADPH + 20 H+ + 10 Malonyl-acyl-carrierprotein- + cis-19-docosanoyl-ACP <=> 10 H2O + 10 NAD + 10 NADP + 10 CO2 + 10 ACP + cis-19-C42oyl-ACP (rxn13453; gapfilling)
8 NADH + 8 NADPH + 16 H+ + 8 Malonyl-acyl-carrierprotein- + cis-19-docosanoyl-ACP <=> 8 H2O + 8 NAD + 8 NADP + 8 CO2 + 8 ACP + cis-C38oyl-ACP (rxn13454; gapfilling)
7 NADH + 7 NADPH + 14 H+ + 7 Malonyl-acyl-carrierprotein- + cis-21-tetracosanoyl-ACP <=> 7 H2O + 7 NAD + 7 NADP + 7 CO2 + 7 ACP + cis-21-C38oyl-ACP (rxn13455; gapfilling)
7 NADH + 7 NADPH + 14 H+ + 7 Malonyl-acyl-carrierprotein- + cis-19-cis-39-C42oyl-ACP <=> 7 H2O + 7 NAD + 7 NADP + 7 CO2 + 7 ACP + cis-19-cis-39-C56oyl-ACP (rxn13456; gapfilling)
6 NADH + 6 NADPH + 12 H+ + 6 Malonyl-acyl-carrierprotein- + cis-19-cis-41-C44oyl-ACP <=> 6 H2O + 6 NAD + 6 NADP + 6 CO2 + 6 ACP + cis-19-cis-41-C56oyl-ACP (rxn13457; gapfilling)
8 NADH + 8 NADPH + 16 H+ + 8 Malonyl-acyl-carrierprotein- + cis-19-cis-37-C38oyl-ACP <=> 8 H2O + 8 NAD + 8 NADP + 8 CO2 + 8 ACP + cis-19-cis-37-C56oyl-ACP (rxn13458; gapfilling)
6 NADH + 6 NADPH + 12 H+ + 6 Malonyl-acyl-carrierprotein- + cis-21-cis-37--C38oyl-ACP <=> 6 H2O + 6 NAD + 6 NADP + 6 CO2 + 6 ACP + cis-21-cis-37--C52oyl-ACP (rxn13459; gapfilling)
8 NADH + 8 NADPH + 16 H+ + 8 Malonyl-acyl-carrierprotein- + cis-19-cis-39-C42oyl-ACP <=> 8 H2O + 8 NAD + 8 NADP + 8 CO2 + 8 ACP + cis-19-cis-39-C58oyl-ACP (rxn13460; gapfilling)
9 NADH + 9 NADPH + 18 H+ + 9 Malonyl-acyl-carrierprotein- + cis-19-cis-37-C38oyl-ACP <=> 9 H2O + 9 NAD + 9 NADP + 9 CO2 + 9 ACP + cis-19-cis-37-C58oyl-ACP (rxn13461; gapfilling)
AMP + 2 H+ + alpha-meroacyl-1-ACP-2-cyclopropane-rings <=> ACP + alpha-meroacyl-1-AMP (rxn13462; gapfilling)
AMP + 2 H+ + cis-39-C58oyl-ACP <=> ACP + cis-39-C58oyl-AMP (rxn13463; gapfilling)
AMP + 2 H+ + alpha-meroacyl-3-ACP-2-cyclopropane-rings <=> ACP + alpha-meroacyl-3-AMP (rxn13464; gapfilling)
AMP + 2 H+ + cis-cyclopropane-methoxy-meroacid-1-ACP <=> ACP + cis-cyclopropane-methoxy-meroacid-1-AMP (rxn13465; gapfilling)
AMP + 2 H+ + trans-cyclopropane-methoxy-meroacid-1-ACP <=> ACP + trans-cyclopropane-methoxy-meroacid-1-AMP (rxn13466; gapfilling)
AMP + 2 H+ + keto-meroacid-3-ACP <=> ACP + keto-meroacid-3-AMP (rxn13467; gapfilling)
AMP + 2 H+ + cis-cyclopropane-keto-meroacid-1-ACP <=> ACP + cis-cyclopropane-keto-meroacid-1-AMP (rxn13468; gapfilling)
AMP + 2 H+ + trans-cyclopropane-keto-meroacid-1-ACP <=> ACP + trans-cyclopropane-keto-meroacid-1-AMP (rxn13469; gapfilling)
AMP + 2 H+ + keto-meroacid-2-ACP <=> ACP + keto-meroacid-2-AMP (rxn13470; gapfilling)
AMP + 2 H+ + methoxy-meroacyl-ACP-2 <=> ACP + methoxy-meroacyl-AMP-2 (rxn13471; gapfilling)
2 NADPH + 3 H+ + D-methylmalonyl-CoA + tri-methyl behenic acid <=> H2O + 2 NADP + CoA + CO2 + tetra-methyl-lignoceric-acid (rxn13473; gapfilling)
2 NADPH + 3 H+ + D-methylmalonyl-CoA + tetra-methyl-lignoceric-acid <=> H2O + 2 NADP + CoA + CO2 + penta-methyl hexacosanoate (rxn13474; gapfilling)
2 NADPH + 3 H+ + D-methylmalonyl-CoA + di-methyl behenic acid <=> H2O + 2 NADP + CoA + CO2 + tri-methyl-lignoceric-acid-TB (rxn13475; gapfilling)
2 NADPH + 3 H+ + D-methylmalonyl-CoA + tri-methyl-lignoceric-acid-TB <=> H2O + 2 NADP + CoA + CO2 + tetra-methyl hexacosanoate (rxn13476; gapfilling)
S-Adenosyl-L-methionine + 19-keto-cis-41-C57oyl-ACP <=> S-Adenosyl-homocysteine + H+ + keto-meroacid-2-ACP (rxn13479; gapfilling)
S-Adenosyl-L-methionine + cis-41-C58oyl-ACP <=> S-Adenosyl-homocysteine + H+ + methoxy-meroacyl-ACP-2 (rxn13480; gapfilling)
H2O + S-Adenosyl-L-methionine + cis-19-cis-39-C56oyl-ACP <=> S-Adenosyl-homocysteine + H+ + cis-39-C57oyl-ACP (rxn13481; gapfilling)
H2O + S-Adenosyl-L-methionine + cis-19-cis-41-C56oyl-ACP <=> S-Adenosyl-homocysteine + H+ + cis-41-C57oyl-ACP (rxn13482; gapfilling)
NAD + cis-39-C57oyl-ACP <=> NADH + H+ + keto-meroacid-3-ACP (rxn13483; gapfilling)
NAD + cis-41-C57oyl-ACP <=> NADH + H+ + 19-keto-cis-41-C57oyl-ACP (rxn13484; gapfilling)
H2O + S-Adenosyl-L-methionine + cis-19-cis-39-C58oyl-ACP <=> S-Adenosyl-homocysteine + H+ + cis-39-C59oyl-ACP (rxn13485; gapfilling)
NAD + cis-39-C59oyl-ACP <=> NADH + H+ + 19-keto-cis-39-C59oyl-ACP (rxn13486; gapfilling)
ATP + 2 NADP + 3 O2 + 2 L-Lysine + L-Serine + SALC + (R)-3-Hydroxybutanoate + Octanoyl-CoA <=> 5 H2O + 2 NADPH + ADP + Phosphate + CoA + CO2 + 4 H+ + carboxymycobactin-T--R8-carbon--final-carbon-is-carboxyl-group (rxn13487; gapfilling)
Methyl-Citrate <=> H2O + Methyl-isoaconitate (rxn13488; gapfilling)
H2O + Oxaloacetate + Propionyl-CoA <=> CoA + H+ + Methyl-Citrate (rxn13489; gapfilling)
H2O + S-Adenosyl-L-methionine + cis-19-cis-37-C56oyl-ACP <=> S-Adenosyl-homocysteine + H+ + cis-37-C57oyl-ACP (rxn13490; gapfilling)
S-Adenosyl-L-methionine + cis-37-C57oyl-ACP <=> S-Adenosyl-homocysteine + H+ + cis-37-C58oyl-ACP (rxn13491; gapfilling)
S-Adenosyl-L-methionine + cis-41-C57oyl-ACP <=> S-Adenosyl-homocysteine + H+ + cis-41-C58oyl-ACP (rxn13492; gapfilling)
S-Adenosyl-L-methionine + cis-39-C57oyl-ACP <=> S-Adenosyl-homocysteine + H+ + cis-39-C58oyl-ACP (rxn13493; gapfilling)
H2O + S-Adenosyl-L-methionine + cis-19-cis-37-C58oyl-ACP <=> S-Adenosyl-homocysteine + H+ + cis-37-C59oyl-ACP (rxn13494; gapfilling)
S-Adenosyl-L-methionine + cis-37-C59oyl-ACP <=> S-Adenosyl-homocysteine + H+ + cis-37-C60oyl-ACP (rxn13495; gapfilling)
NAD + CoA + R-Methylmalonate-semialdehyde <=> NADH + CO2 + Propionyl-CoA (rxn13496; gapfilling)
H2O + phosphatidyl-1D-myo-inositol-C160 <=> H+ + Inositol 1-phosphate + 1,2-Diacyl-sn-glycerol dihexadecanoyl (rxn13518; gapfilling)
H+ + alpha-meroacyl-1-mycolate + Polyprenyl-mannose <=> H2O + alpha-meroacyl-1-mycolate-ppm (rxn13520; gapfilling)
H+ + keto-meroacid-3-mycolate + Polyprenyl-mannose <=> H2O + keto-meroacid-3-mycolate-ppm (rxn13521; gapfilling)
H+ + alpha-meroacyl-3-mycolate + Polyprenyl-mannose <=> H2O + alpha-meroacyl-3-mycolate-ppm (rxn13522; gapfilling)
H+ + cis-cyclopropane-methoxy-meroacid-1-mycolate + Polyprenyl-mannose <=> H2O + cis-cyclopropane-methoxy-meroacid-1-mycolate-ppm (rxn13523; gapfilling)
H+ + Polyprenyl-mannose + trans-cyclopropane-methoxy-meroacid-1-mycolate <=> H2O + trans-cyclopropane-methoxy-meroacid-1-mycolate-ppm (rxn13524; gapfilling)
H+ + methoxy-meroacid-2-mycolate + Polyprenyl-mannose <=> H2O + methoxy-meroacid-2-mycolate-ppm (rxn13525; gapfilling)
H+ + methoxy-meroacid-3-mycolate + Polyprenyl-mannose <=> H2O + methoxy-meroacid-3-mycolate-ppm (rxn13526; gapfilling)
H+ + cis-cyclopropane-keto-meroacid-1-mycolate + Polyprenyl-mannose <=> H2O + cis-cyclopropane-keto-meroacid-1-mycolate-ppm (rxn13527; gapfilling)
H+ + Polyprenyl-mannose + trans-cyclopropane-keto-meroacid-1-mycolate <=> H2O + trans-cyclopropane-keto-meroacid-1-mycolate-ppm (rxn13528; gapfilling)
H+ + keto-meroacid-2-mycolate + Polyprenyl-mannose <=> H2O + keto-meroacid-2-mycolate-ppm (rxn13529; gapfilling)
GDP-mannose + DMAPP <=> GDP + Polyprenyl-mannose (rxn13530; gapfilling)
alpha1-trehalose-monomyclolate + cis-methoxy1-trehalose-monomyclolate <=> TRHL + trehalose-dimycolate--alpha-mycolate--methoxymycolate-tdm1 (rxn13533; gapfilling)
alpha1-trehalose-monomyclolate + trans-methoxy-1-trehalose-monomyclolate <=> TRHL + trehalose-dimycolate--alpha-mycolate--methoxymycolate-tdm2 (rxn13534; gapfilling)
alpha1-trehalose-monomyclolate + cis-keto1-trehalose-monomyclolate <=> TRHL + trehalose-dimycolate--alpha-mycolate--ketomycolate-tdm3 (rxn13535; gapfilling)
alpha1-trehalose-monomyclolate + trans-keto-1-trehalose-monomyclolate <=> TRHL + trehalose-dimycolate--alpha-mycolate--methoxymycolate-tdm4 (rxn13536; gapfilling)
TRHL + trehalose-dimycolate--alpha-mycolate--methoxymycolate-tdm1 + trehalose-dimycolate--alpha-mycolate--methoxymycolate-tdm2 <=> 2 H2O + tetramycolyl-hexaarabinoside--tdm1--tdm2-tre---Mtb (rxn13537; gapfilling)
TRHL + trehalose-dimycolate--alpha-mycolate--methoxymycolate-tdm1 + trehalose-dimycolate--alpha-mycolate--ketomycolate-tdm3 <=> 2 H2O + tetramycolyl-hexaarabinoside--tdm1--tdm3--tre---Mtb (rxn13538; gapfilling)
TRHL + trehalose-dimycolate--alpha-mycolate--methoxymycolate-tdm1 + trehalose-dimycolate--alpha-mycolate--methoxymycolate-tdm4 <=> 2 H2O + tetramycolyl-hexaarabinoside--tdm1--tdm4--tre---Mtb (rxn13539; gapfilling)
TRHL + trehalose-dimycolate--alpha-mycolate--methoxymycolate-tdm2 + trehalose-dimycolate--alpha-mycolate--ketomycolate-tdm3 <=> 2 H2O + tetramycolyl-hexaarabinoside--tdm2--tdm3--tre---Mtb (rxn13540; gapfilling)
TRHL + trehalose-dimycolate--alpha-mycolate--methoxymycolate-tdm2 + trehalose-dimycolate--alpha-mycolate--methoxymycolate-tdm4 <=> 2 H2O + tetramycolyl-hexaarabinoside--tdm2--tdm4--tre---Mtb (rxn13541; gapfilling)
TRHL + trehalose-dimycolate--alpha-mycolate--ketomycolate-tdm3 + trehalose-dimycolate--alpha-mycolate--methoxymycolate-tdm4 <=> 2 H2O + tetramycolyl-hexaarabinoside--tdm3--tdm4--tre---Mtb (rxn13542; gapfilling)
H2O + alpha1-trehalose-monomyclolate-phosphate <=> Phosphate + H+ + alpha1-trehalose-monomyclolate (rxn13549; gapfilling)
H2O + cis-methoxy1-trehalose-monomyclolate-phosphate <=> Phosphate + H+ + cis-methoxy1-trehalose-monomyclolate (rxn13550; gapfilling)
H2O + trans-methoxy-1-trehalose-monomyclolate-phosphate <=> Phosphate + H+ + trans-methoxy-1-trehalose-monomyclolate (rxn13551; gapfilling)
H2O + cis-keto1-trehalose-monomyclolate-phosphate <=> Phosphate + H+ + cis-keto1-trehalose-monomyclolate (rxn13552; gapfilling)
H2O + trans-keto-1-trehalose-monomyclolate-phosphate <=> Phosphate + H+ + trans-keto-1-trehalose-monomyclolate (rxn13553; gapfilling)
H+ + Trehalose 6-phosphate + alpha-meroacyl-1-mycolate-ppm <=> alpha1-trehalose-monomyclolate-phosphate + Polyprenyl-mannose (rxn13554; gapfilling)
H+ + Trehalose 6-phosphate + cis-cyclopropane-methoxy-meroacid-1-mycolate-ppm <=> cis-methoxy1-trehalose-monomyclolate-phosphate + Polyprenyl-mannose (rxn13555; gapfilling)
H+ + Trehalose 6-phosphate + trans-cyclopropane-methoxy-meroacid-1-mycolate-ppm <=> Polyprenyl-mannose + trans-methoxy-1-trehalose-monomyclolate-phosphate (rxn13556; gapfilling)
H+ + Trehalose 6-phosphate + cis-cyclopropane-keto-meroacid-1-mycolate-ppm <=> cis-keto1-trehalose-monomyclolate-phosphate + Polyprenyl-mannose (rxn13557; gapfilling)
H+ + Trehalose 6-phosphate + trans-cyclopropane-keto-meroacid-1-mycolate-ppm <=> Polyprenyl-mannose + trans-keto-1-trehalose-monomyclolate-phosphate (rxn13558; gapfilling)
H+ + Nitrite + 3 Ubiquinol-8 <=> 2 H2O + NH3 + 3 Ubiquinone-8 (rxn13647; gapfilling)
H+ + Nitrite + 3 Menaquinol 8 <=> 2 H2O + NH3 + 3 Menaquinone 8 (rxn13648; gapfilling)
S-Adenosyl-L-methionine + 2dmmq7 <=> S-Adenosyl-homocysteine + H+ + Menaquinone 7 (rxn13661; gapfilling)
S-Adenosyl-L-methionine + Menaquinone 7 <=> S-Adenosyl-homocysteine + H+ + methylmenaquinone 7 (rxn13662; gapfilling)
6 NADPH + 6 H+ + 3 Malonyl-acyl-carrierprotein- + Iso-C7:0 ACP <=> 3 H2O + 6 NADP + 3 CO2 + 3 ACP + Iso-C13:0 ACP (rxn13666; gapfilling)
8 NADPH + 8 H+ + 4 Malonyl-acyl-carrierprotein- + Iso-C6:0 ACP <=> 4 H2O + 8 NADP + 4 CO2 + 4 ACP + Iso-C14:0 ACP (rxn13667; gapfilling)
8 NADPH + 8 H+ + 4 Malonyl-acyl-carrierprotein- + Iso-C7:0 ACP <=> 4 H2O + 8 NADP + 4 CO2 + 4 ACP + iso-C15:0 ACP (rxn13668; gapfilling)
10 NADPH + 10 H+ + 5 Malonyl-acyl-carrierprotein- + Fatty Acid (n-C5:0 ACP) <=> 5 H2O + 10 NADP + 5 CO2 + 5 ACP + pentadecanoyl-ACP (n-C15:0ACP) (rxn13669; gapfilling)
10 NADPH + 10 H+ + 5 Malonyl-acyl-carrierprotein- + Iso-C6:0 ACP <=> 5 H2O + 10 NADP + 5 CO2 + 5 ACP + Iso-C16:0 ACP (rxn13671; gapfilling)
10 NADPH + 10 H+ + 5 Malonyl-acyl-carrierprotein- + Iso-C7:0 ACP <=> 5 H2O + 10 NADP + 5 CO2 + 5 ACP + Iso-C17:0 ACP (rxn13672; gapfilling)
12 NADPH + 12 H+ + 6 Malonyl-acyl-carrierprotein- + Fatty Acid (n-C5:0 ACP) <=> 6 H2O + 12 NADP + 6 CO2 + 6 ACP + heptadecanoyl-ACP (n-C17:0ACP) (rxn13673; gapfilling)
S-Dihydroorotate + Menaquinone 7 <=> Orotate + mql7 (rxn13690; gapfilling)
S-Dihydroorotate + methylmenaquinone 7 <=> Orotate + methymenaquinol 7 (rxn13691; gapfilling)
Dodecanoyl-ACP + Kdo8N-lipid IV(A) <=> ACP + Kdo8N-lipid IV(A) with laurate (rxn13695; gapfilling)
Myristoyl-ACP + Kdo8N-lipid IV(A) with laurate <=> ACP + Kdo8N-lipid (A) (rxn13696; gapfilling)
Glycerol-3-phosphate + methylmenaquinone 7 <=> Glycerone-phosphate + methymenaquinol 7 (rxn13709; gapfilling)
Butyryl-CoA + 4-Hydroxybutanoate <=> Butyrate + 4-Hydroxybutyryl-CoA (rxn13713; gapfilling)
D-Lactate + Menaquinone 7 <=> Pyruvate + mql7 (rxn13717; gapfilling)
D-Lactate + methylmenaquinone 7 <=> Pyruvate + methymenaquinol 7 (rxn13718; gapfilling)
L-Lactate + Menaquinone 7 <=> Pyruvate + mql7 (rxn13719; gapfilling)
L-Lactate + methylmenaquinone 7 <=> Pyruvate + methymenaquinol 7 (rxn13720; gapfilling)
NADH + H+ + methylmenaquinone 7 <=> NAD + methymenaquinol 7 (rxn13728; gapfilling)
Riboflavin <=> Dimethylbenzimidazole + Unknown Product (rxn13731; gapfilling)
L-Aspartate + Menaquinone 7 <=> Iminoaspartate + mql7 (rxn13760; gapfilling)
L-Aspartate + methylmenaquinone 7 <=> Iminoaspartate + methymenaquinol 7 (rxn13761; gapfilling)
DMAP <=> Phosphate + Isoprene (rxn13774; gapfilling)
Formate + Oxidizedferredoxin <=> CO2 + H+ + Reducedferredoxin (rxn13775; gapfilling)
H2O + O2 + 1,3-Propanediamine <=> NH3 + H2O2 + H+ + 3-aminopropanaldehyde (rxn13786; gapfilling)
H2O + NAD + 3-aminopropanaldehyde <=> NADH + H+ + beta-Alanine (rxn13795; gapfilling)
ATP + 2 D-Alanine <=> ADP + Phosphate + H+ + Ala-Ala (rxn13802; gapfilling)
Pyridoxal phosphate + L-Glutamate <=> 2-Oxoglutarate + Pyridoxamine phosphate (rxn13803; gapfilling)
Acetyl-ACP + Epimerized Alginate Dimer <=> ACP + Acetylated Alginate (rxn13806; gapfilling)
Undecaprenylphosphate + UDP-N-acetyl fucosamine <=> UMP + Fuc2NAc-PP-Undecaprenyl (rxn13833; gapfilling)
NAD + Palmitoyl-ACP <=> NADH + H+ + Hexadecenoyl-ACP (rxn13838; gapfilling)
2 H+ + R-3-hydroxypalmitoyl-acyl-carrierprotein- <=> H2O + Hexadecenoyl-ACP (rxn13840; gapfilling)
H+ + Anthranilate + 3-oxodecanoyl-acp <=> H2O + CO2 + ACP + 2-heptyl-4-quinolone (rxn13841; gapfilling)
HMA <=> H2O + Tetradecenoyl-ACP (rxn13846; gapfilling)
CoA + L-Threonine <=> Acetyl-CoA + Glycine + H2 (rxn13847; gapfilling)
NADH + 2 H+ + Tetradecenoyl-ACP <=> NAD + Myristoyl-ACP (rxn13850; gapfilling)
2 Dodecanoyl-ACP + Pseudomonas aeruginosa Lipid A precursor <=> 2 ACP + Pseudomonas aeruginosa Lipid A (rxn13873; gapfilling)
ribose-5-phosphate <=> Formate + H+ + 3-4-dihydroxy-2-butanone4-phosphate (rxn13905; gapfilling)
H2O + FAD + Spermidine <=> 4-Aminobutanal + 1,3-Propanediamine + FADH2 (rxn13906; gapfilling)
Acetyl-ACP + UDP-N-acetyl-D-mannosamine (2NAc3N) acid <=> ACP + UDP-N-acetyl-D-manosamine (2NAc3NAc) acid (rxn13913; gapfilling)
ATP + Ala-Ala + UDP-N-acetylmuramoyl-L-alanyl-D-gamma-glutamyl-meso-2-6-diaminopimelate <=> ADP + Phosphate + H+ + UDP-N-acetylmuramoyl-L-alanyl-D-glutamyl-6-carboxy-L-lysyl-D-alanyl- D-alanine (rxn13914; gapfilling)
O2 + FADH2 + 2-heptyl-4-quinolone <=> H2O + FAD + 2-heptyl-3-hydroxy-4-quinolone (rxn13925; gapfilling)
H2O + Heme + Farnesyldiphosphate <=> PPi + hemeO (rxn13932; gapfilling)
H2O + Heme + Farnesyldiphosphate <=> PPi + hemeO (rxn13942; gapfilling)
Cyanohydrin <=> HCN + R-CO-R' (rxn13959; gapfilling)
2 NADPH + 2 O2 + 2 H+ + L-Tyrosine <=> 3 H2O + 2 NADP + CO2 + (Z)-4-Hydroxyphenylacetaldehyde-oxime (rxn13966; conditional)
UDP-glucose + 2-Coumarate <=> UDP + H+ + beta-D-Glucosyl-2-coumarate (rxn13978; gapfilling)
ATP + N-Acetyl-D-glucosamine <=> ADP + H+ + N-Acetyl-D-glucosamine1-phosphate (rxn13990; conditional)
H2O + NAD + L-Lysine <=> NADH + NH3 + H+ + Allysine (rxn14000; gapfilling)
Isopentenyldiphosphate + ditrans,pentacis-Octaprenyl diphosphate <=> PPi + ditrans,hexacis-Nonaprenyl diphosphate (rxn14011; conditional)
Glycerol-3-phosphate + Q <=> Glycerone-phosphate + QH2 (rxn14017; conditional)
  requires: glycerol-3-phosphate dehydrogenase (EC 1.1.5.3)
2 NADP + Aniline + p-Amino-N,N-dimethylaniline <=> 2 NADPH + 2 H+ + Methyl yellow (rxn14023; conditional)
H2O + ADP-D-ribosyl-[dinitrogen reductase] <=> ADPribose + [Dinitrogen reductase] (rxn14034; conditional)
Amino acid + Aliphatic oxo acid <=> 2-Oxo acid + Homoamino acid (rxn14037; conditional)
H2O + ADPribose <=> AMP + 2 H+ + ribose-5-phosphate (rxn14038; gapfilling)
Isopentenyldiphosphate + ditrans,tetracis-Heptaprenyl diphosphate <=> PPi + ditrans,pentacis-Octaprenyl diphosphate (rxn14040; conditional)
NADPH + O2 + H+ + 7alpha-Hydroxycholest-4-en-3-one <=> H2O + NADP + 4-Cholesten-7alpha,12alpha-diol-3-one (rxn14052; gapfilling)
NADP + L-Sorbosonate <=> NADPH + H+ + 2,5-diketo-D-gluconate (rxn14063; gapfilling)
H2O + N(omega)-(ADP-D-ribosyl)-L-arginine <=> L-Arginine + ADPribose (rxn14078; gapfilling)
O2 + 2 o-Aminophenol <=> 2 H2O + 2 1,2-Benzoquinone monoimine (rxn14084; conditional)
  requires: o-aminophenol oxidase (EC 1.10.3.4)
H+ + Malonate + Acetyl-ACP <=> Acetate + Malonyl-acyl-carrierprotein- (rxn14087; conditional)
DMAPP + Leachianone G <=> PPi + Sophoraflavanone G (rxn14090; conditional)
ADP + H+ + Sucrose <=> D-Fructose + ADPglucose (rxn14104; conditional)
dTDP-4-oxo-2,6-dideoxy-D-glucose <=> dTDP-4-oxo-2,6-dideoxy-L-mannose (rxn14112; conditional)
FAD + GLCN <=> FADH2 + 2-Keto-D-gluconic acid (rxn14117; gapfilling)
Acetyl-CoA + Aniline <=> CoA + Acetanilide (rxn14131; gapfilling)
NADP + L-Idonate <=> NADPH + H+ + L-Sorbosonate (rxn14148; gapfilling)
NADP + GLCN <=> NADPH + H+ + 2-Keto-D-gluconic acid (rxn14160; gapfilling)
H2O + 2-Aminobut-2-enoate <=> NH3 + 2-Oxobutyrate (rxn14167; conditional)
H2O + Nitrite + 2 Cytochrome c3+ <=> H+ + 2 Cytochrome c2+ + Nitrate (rxn14173; conditional)
O2 + 2 Nitrite <=> 2 H+ + 2 Nitrate (rxn14184; gapfilling)
NADPH + O2 + H+ + Flavaprenin <=> H2O + NADP + Leachianone G (rxn14186; conditional)
2 NADPH + 2 O2 + L-Phenylalanine + 2 H+ <=> 3 H2O + 2 NADP + CO2 + (Z)-Phenylacetaldehyde oxime (rxn14209; conditional)
ATP + 2-Keto-D-gluconic acid <=> ADP + H+ + 6-Phospho-2-dehydro-D-gluconate (rxn14220; gapfilling)
NADP + Hexadecanal <=> NADPH + H+ + Hexadecenal (rxn14226; gapfilling)
Glycerol-3-phosphate + Chinone <=> Glycerone-phosphate + Quinol (rxn14229; conditional)
  requires: glycerol-3-phosphate dehydrogenase (EC 1.1.5.3)
Acetyl-CoA + D-Alanine <=> CoA + 2-Amino-4-oxopentanoate (rxn14242; conditional)
H2O + Dehydroalanine <=> NH3 + Pyruvate (rxn14245; conditional)
Homocysteine <=> H+ + H2S + 2-Aminobut-2-enoate (rxn14246; conditional)
2 H2O + Farnesyldiphosphate <=> PPi + Acetone + Geosmin (rxn14255; conditional)
NADPH + O2 + H+ + L-Cysteine + (Z)-Phenylacetaldehyde oxime <=> 2 H2O + NADP + S-(Phenylacetothiohydroximoyl)-L-cysteine (rxn14259; gapfilling)
DMAPP + Naringenin <=> PPi + Flavaprenin (rxn14264; conditional)
Tropine + Acyl-CoA <=> CoA + Tropine ester (rxn14268; conditional)
NADPH + H+ + dTDP-3,4-dioxo-2,6-dideoxy-D-glucose <=> NADP + dTDP-4-oxo-2,6-dideoxy-D-glucose (rxn14275; gapfilling)
NADP + 2-Keto-D-gluconic acid <=> NADPH + H+ + 2,5-diketo-D-gluconate (rxn14298; gapfilling)
NADH + H+ + 3-Sulfopyruvate <=> NAD + 3-Sulfolactate (rxn14302; conditional)
  requires: (R)-2-hydroxyacid dehydrogenase (EC 1.1.1.272)
dTDP-4-oxo-2,6-dideoxy-D-glucose <=> dTDP-4-oxo-2,6-dideoxy-L-glucose (rxn14314; gapfilling)
O2 + 2-Oxoglutarate + 5-Hydroxymethyluracil <=> H2O + CO2 + Succinate + 5-Formyluracil (rxn14323; conditional)
NADPH + O2 + H+ + L-Cysteine + (Z)-4-Hydroxyphenylacetaldehyde-oxime <=> 2 H2O + NADP + S-(Hydroxyphenylacetothiohydroximoyl)-L-cysteine (rxn14331; gapfilling)
Isopentenyldiphosphate + ditrans,tricis-Hexaprenyl diphosphate <=> PPi + ditrans,tetracis-Heptaprenyl diphosphate (rxn14334; conditional)
UDP-glucose + Thiohydroximate <=> UDP + H+ + Desulfoglucosinolate (rxn14355; conditional)
L-Methionine <=> MTTL + 2-Aminobut-2-enoate (rxn14359; conditional)
Nucleoside 5'-phosphate + 2-Deoxy-D-ribosyl-base <=> Deoxynucleoside 5'-phosphate + Nucleoside (rxn14373; gapfilling)
H2O + NO + Cytochrome-C-red => H+ + Nitrite + Cytochrome-C-ox (rxn14428; conditional)
  requires: Cytochrome cd1 nitrite reductase (EC:1.7.2.1) OR Copper-containing nitrite reductase (EC 1.7.2.1)

These steps belong to the pathway Other reactions. (part 10 of 10)